MetaCyc pathway: tricin biosynthesis

6 reactions in ModelSEED biochemistry, ordered through shared intermediates.

1. rxn24347 | RXN-7650.c | NADPH + O2 + Naringenin => 2 H2O + NADP + Apigenin
2. rxn42054 | unnamed reaction | O2 + Apigenin + Reduced flavin <=> H2O + H+ + Luteolin + Flavin | EC 1.14.14.82
3. rxn02561 | S-Adenosyl-L-methionine:5,7,3',4'-tetrahydroxyflavone 3'-O-methyltransferase | S-Adenosyl-L-methionine + Luteolin <=> S-Adenosyl-homocysteine + H+ + Chrysoeriol | EC 2.1.1.42
4. rxn46074 | unnamed reaction | O2 + Chrysoeriol + Reduced flavin <=> H2O + H+ + Flavin + 3'-O-Methyltricetin
5. rxn16455 | S-adenosyl-L-methionine:3'O-tricetin 5'-O-methyltransferase | S-Adenosyl-L-methionine + 3'-O-Methyltricetin <=> S-Adenosyl-homocysteine + H+ + Tricin | EC 2.1.1.-, 2.1.1.169, 2.1.1.175
6. rxn43950 | unnamed reaction | O2 + Naringenin + Reduced flavin <=> 2 H2O + 2 H+ + Apigenin + Flavin

Classes: Flavonol Biosynthesis; Flavonoid Biosynthesis; Phenylpropanoid Derivative Biosynthesis; Secondary Metabolite Biosynthesis

Contains: chrysoeriol biosynthesis